A biochemical reaction

## Equation
Luteolin 7-O-[beta-D-glucuronosyl-(1->2)-beta-D-glucuronide] + UDP-glucuronate <=> Luteolin 7-O-[beta-D-glucuronosyl-(1->2)-beta-D-glucuronide]-4'-O-beta-D-glucuronide + UDP

## Compounds
* UDP (C00015, C9H14N2O12P2)
* UDP-glucuronate (C00167, C15H22N2O18P2)
* Luteolin 7-O-[beta-D-glucuronosyl-(1->2)-beta-D-glucuronide]-4'-O-beta-D-glucuronide (C04900, C33H34O24)
* Luteolin 7-O-[beta-D-glucuronosyl-(1->2)-beta-D-glucuronide] (C12632, C27H26O18)

## Substrate-product pairs
* UDP / UDP-glucuronate (RC00005)
* Luteolin 7-O-[beta-D-glucuronosyl-(1->2)-beta-D-glucuronide]-4'-O-beta-D-glucuronide / Luteolin 7-O-[beta-D-glucuronosyl-(1->2)-beta-D-glucuronide] (RC00171)

## Pathways
* Flavone and flavonol biosynthesis (map00944)

The reaction described above: UDP-glucuronate:luteolin-7-O-beta-D-diglucuronide 4'-O-glucuronosyltransferase
KEGG reaction R06828

## Enzymes
* luteolin-7-O-diglucuronide 4'-O-glucuronosyltransferase (EC 2.4.1.191)

## Comment
* luteolin-7-O-diglucuronide 4'-O-glucuronosyltransferase

## Cross-references
* RHEA: 22119
